# Nesiritide
KEGG drug group DG00238

## Members
D05147  Nesiritide (USAN/INN)
D05148  Nesiritide citrate (USAN)

## Comment
ATC code: C01DX19
